# UDP-alpha-D-galactose:alpha-L-Fuc-(1->2)-beta-D-Gal-(1->3)-alpha-D-GalNAc-(1->3)-alpha-D-GalNAc-diphospho-ditrans,octacis-undecaprenol alpha-1,3-galactosyltransferase
KEGG reaction R10440

Equation:
UDP-alpha-D-galactose + alpha-L-Fuc-(1->2)-beta-D-Gal-(1->3)-alpha-D-GalNAc-(1->3)-alpha-D-GalNAc-diphospho-ditrans,octacis-undecaprenol <=> UDP + alpha-D-Gal-(1->3)-(alpha-L-Fuc-(1->2))-beta-D-Gal-(1->3)-alpha-D-GalNAc-(1->3)-alpha-D-GalNAc-diphospho-ditrans,octacis-undecaprenol

Compounds:
UDP (C00015, C9H14N2O12P2)
UDP-alpha-D-galactose (C00052, C15H24N2O17P2)
alpha-L-Fuc-(1->2)-beta-D-Gal-(1->3)-alpha-D-GalNAc-(1->3)-alpha-D-GalNAc-diphospho-ditrans,octacis-undecaprenol (C20625, C83H138N2O26P2)
alpha-D-Gal-(1->3)-(alpha-L-Fuc-(1->2))-beta-D-Gal-(1->3)-alpha-D-GalNAc-(1->3)-alpha-D-GalNAc-diphospho-ditrans,octacis-undecaprenol (C20626, C89H148N2O31P2)

Substrate-product pairs:
UDP / UDP-alpha-D-galactose (RC00005)
alpha-L-Fuc-(1->2)-beta-D-Gal-(1->3)-alpha-D-GalNAc-(1->3)-alpha-D-GalNAc-diphospho-ditrans,octacis-undecaprenol / alpha-D-Gal-(1->3)-(alpha-L-Fuc-(1->2))-beta-D-Gal-(1->3)-alpha-D-GalNAc-(1->3)-alpha-D-GalNAc-diphospho-ditrans,octacis-undecaprenol (RC00049)

Enzymes:
UDP-Gal:alpha-L-Fuc-1,2-beta-Gal-1,3-alpha-GalNAc-1,3-alpha-GalNAc-diphosphoundecaprenol alpha-1,3-galactosyltransferase (EC 2.4.1.309)

Cross-references:
RHEA: 36778
